MNXR170548: reaction in the MetaNetX namespace

Reaction: C-terminal S-carboxamide-L-cysteinyl-[HypE protein] + ATP = C-terminal S-cyanate-L-cysteinyl-[HypE protein] + ADP + phosphate
Not balanced or not checked.
Compounds:
- C-terminal S-carboxamide-L-cysteinyl-[HypE protein] (MNXM1090849; rheaG:14247)
- ATP (MNXM3; chebi:30616), C10H12N5O13P3, charge -4, SMILES NC1=NC=NC2=C1N=CN2[C@@H]1O[C@H](COP(=O)([O-])OP(=O)([O-])OP(=O)([O-])[O-])[C@@H](O)[C@H]1O
- C-terminal S-cyanate-L-cysteinyl-[HypE protein] (MNXM1090850; rheaG:14248)
- ADP (MNXM40333; chebi:456216), C10H12N5O10P2, charge -3, SMILES NC1=NC=NC2=C1N=CN2[C@@H]1O[C@H](COP(=O)([O-])OP(=O)([O-])[O-])[C@@H](O)[C@H]1O
- phosphate (MNXM9; chebi:43474), HO4P, charge -2, SMILES [H]OP(=O)([O-])[O-]

The same reaction in each source database:
- Rhea 55644: C-terminal S-carboxamide-L-cysteinyl-[HypE protein] + ATP = C-terminal S-cyanate-L-cysteinyl-[HypE protein] + ADP + phosphate + H(+)
